Organism: Staphylococcus aureus (strain Newman)

Sub-pathway: L-seryl-tRNA(Sec) from L-serine and tRNA(Sec)
Step 1 of 1: Serine--tRNA ligase, gene serS (NWMN_0008), UniProt A6QD48, EC 6.1.1.11
  tRNA(Ser) + L-serine + ATP = L-seryl-tRNA(Ser) + AMP + diphosphate + H(+) [RHEA:12292]
  tRNA(Sec) + L-serine + ATP = L-seryl-tRNA(Sec) + AMP + diphosphate + H(+) [RHEA:42580]
  Location: Cytoplasm
  Evidence for the pathway: by sequence model

Pathway: selenocysteinyl-tRNA(Sec) biosynthesis (aminoacyl-trna biosynthesis) in Staphylococcus aureus (strain Newman).
